hsa-miR-4638-3p and hsa-miR-1273 g-3p Target Gene Network Map
Bioinformatic analysis of peripheral blood miRNA of breast cancer patients in relation with anthracycline cardiotoxicity. Wang Yadi, et al. BMC Cardiovasc Disord. 2020;20:43. PMC6998363, F5

hsa-miR-4638-3p and hsa-miR-1273 g-3p Target Gene Network Map. Note:The black dotted arrow indicates the possible roles of signaling pathways and hub genes; Red represents miRNA; Green represents the signal pathway; Light blue represents potential target genes; The dark blue, that is in black circle, represents the hub gene

Automatic matches of the figure's words to Homo sapiens gene names (unchecked): IGF1, MYL9, PDGFC, MYLK3, SOS1, SMAD2, PRKCA, ITGB3, SMURF2, SHC3, ID1, IGF1R, BMPR2, PAK2, SMAD4, PAK3, PPP2R1B, FYN, INHBE, ROCK1, PPP1R12B, SMAD6, AKT3, ACVR2B, VAV3, BMPR1A, TLN2, TGIF2, FLT1, ACVR1B, ITGA8, ERBB2, NODAL, EGFR, TNR
Automatic matches of the figure's words to Mus musculus gene names (unchecked): Igf1, Myl9, Pdgfc, Mylk3, Sos1, Smad2, Prkca, Itgb3, Smurf2, Shc3, Id1, Igf1r, Bmpr2, Pak2, Smad4, Pak3, Ppp2r1b, Fyn, Inhbe, Rock1, Ppp1r12b, Smad6, Akt3, Acvr2b, Vav3, Bmpr1a, Tln2, Tgif2, Flt1, Acvr1b, Itga8, Erbb2, Nodal, Egfr, Tnr
